biotin synthase (Biotin synthase, bioB, UniProt P12996)

Organism: Escherichia coli K-12
EC: 2.8.1.6

Function
Involved in catalytic activity. Catalyzes the conversion of dethiobiotin (DTB) to biotin by the insertion of a sulfur atom into dethiobiotin via a radical- based mechanism.

Reactions catalysed
Dethiobiotin + 2 S-Adenosylmethionine + 2 Hydrogen Ion + a sulfurated [sulfur carrier] => Biotin + 2 L-Methionine + 2 5'-Deoxyadenosine

Reactions it takes part in
bioB => biotin synthase